MNXR153971: Formation of 3-Methyl-Glutarate

Reaction: H(+) (MNXM1) + (E)-3-methylglutaconic acid (MNXM31452) + NADPH (MNXM738702) = NADP(+) (MNXM5) + 3-methylglutaric acid (MNXM738882)
Mass and charge balanced.

The same reaction in each source database:
- BiGG 3MGLUTRc (Formation of 3-Methyl-Glutarate): Nicotinamide adenine dinucleotide phosphate + 3-Methyl-Glutarate = H+ + Nicotinamide adenine dinucleotide phosphate - reduced + 3-Methyl-Glutaconate
- VMH 3MGLUTRc: h + Nicotinamide adenine dinucleotide phosphate - reduced + 3-Methyl-Glutaconate => Nicotinamide adenine dinucleotide phosphate + 3-Methyl-Glutarate
